MNXR122259: acyl-lipid omega-3 desaturase (cytochrome b5)

Reaction: 1,2-di-(9Z,12Z-octadecadienoyl)-sn-glycero-3-phosphocholine + 2 a reduced b-type cytochrome + O2 = 2 an oxidized b-type cytochrome + 1-(9Z,12Z,15Z-octadecatrienoyl)-2-(9Z,12Z-octadecadienoyl)-sn-glycero-3-phosphocholine + 2 H2O
Not balanced or not checked.
Compounds:
- 1,2-di-(9Z,12Z-octadecadienoyl)-sn-glycero-3-phosphocholine (MNXM6595; chebi:42027), C44H80NO8P, charge 0, SMILES CCCCC/C=C\C/C=C\CCCCCCCC(=O)OC[C@H](COP(=O)([O-])OCC[N+](C)(C)C)OC(=O)CCCCCCC/C=C\C/C=C\CCCCC
- a reduced b-type cytochrome (MNXM726611; metacycM:Cytochromes-B-Reduced), C34H30FeN4O4*, charge -2, SMILES [*][Fe-2]123N4C5=CC6=[N+]1C(=CC1=C(C=C)C(C)=C(C=C7C(C)=C(CCC(=O)[O-])C(=[N+]72)C=C4C(CCC(=O)[O-])=C5C)N13)C(C)=C6C=C
- O2 (MNXM735438; chebi:15379), O2, charge 0, SMILES O=O
- an oxidized b-type cytochrome (MNXM726594; metacycM:Cytochromes-B-Oxidized), C34H30FeN4O4*, charge -1, SMILES [*][Fe-]123N4C5=CC6=[N+]1C(=CC1=C(C=C)C(C)=C(C=C7C(C)=C(CCC(=O)[O-])C(=[N+]72)C=C4C(CCC(=O)[O-])=C5C)N13)C(C)=C6C=C
- 1-(9Z,12Z,15Z-octadecatrienoyl)-2-(9Z,12Z-octadecadienoyl)-sn-glycero-3-phosphocholine (MNXM7982; chebi:89439), C44H78NO8P, charge 0, SMILES CC/C=C\C/C=C\C/C=C\CCCCCCCC(=O)OC[C@H](COP(=O)([O-])OCC[N+](C)(C)C)OC(=O)CCCCCCC/C=C\C/C=C\CCCCC
- H2O (WATER; mnx:WATER), H2O, charge 0, SMILES [H]O[H]
EC numbers: 1.14.19.25 (acyl-lipid omega-3 desaturase (cytochrome b5))

The same reaction in each source database:
- MetaCyc RXN-8323: phosphatidylcholine (1-18:2-2-18:2) + dioxygen + 2 a ferrocytochrome b5 + 2 H+ => 1-alpha-linolenoyl-2-linoleoyl-phosphatidylcholine + 2 H2O + 2 a ferricytochrome b5
